Riboflavin biosynthesis in Methylorubrum populi (strain ATCC BAA-705 / NCIMB 13946 / BJ001) (Methylobacterium populi)

Class: Cofactor biosynthesis

Sub-pathway: riboflavin from 2-hydroxy-3-oxobutyl phosphate and 5-amino-6-(D-ribitylamino)uracil
Step 1 of 2: 6,7-dimethyl-8-ribityllumazine synthase, gene ribH (Mpop_3358), UniProt B1ZJM3, EC 2.5.1.78
  (2S)-2-hydroxy-3-oxobutyl phosphate + 5-amino-6-(D-ribitylamino)uracil = 6,7-dimethyl-8-(1-D-ribityl)lumazine + phosphate + 2 H2O + H(+) [RHEA:26152]
  Evidence for the pathway: by sequence model
